MNXR200394: reaction in the MetaNetX namespace

Reaction: (L-homoseryl)adenylate = L-homoserine lactone + H(+) + AMP
Mass and charge balanced.
Compounds:
- (L-homoseryl)adenylate (MNXM1560073; metacycM:CPD-26478), C14H21N6O9P, charge 0, SMILES NC1=C2N=CN([C@@H]3O[C@H](COP(=O)([O-])OC(=O)[C@@H]([NH3+])CCO)[C@@H](O)[C@H]3O)C2=NC=N1
- L-homoserine lactone (MNXM1834; chebi:58633), C4H8NO2, charge 1, SMILES [NH3+][C@H]1CCOC1=O
- H(+) (MNXM1; mnx:PROTON), H, charge 1, SMILES [H+]
- AMP (MNXM728294; chebi:456215), C10H12N5O7P, charge -2, SMILES NC1=NC=NC2=C1N=CN2[C@@H]1O[C@H](COP(=O)([O-])[O-])[C@@H](O)[C@H]1O

The same reaction in each source database:
- MetaCyc RXN-23926: (L-homoseryl)adenylate => L-homoserine lactone + AMP + H+
